Diffutin
KEGG compound C09636

[Properties]
Formula: C23H28O10
Exact mass: 464.1682
Mol weight: 464.46

[Classification]
Lipids > PK  Polyketides > PK12 Flavonoids > PK1202 Flavans, Flavanols and Leucoanthocyanidins
Phytochemical compounds > Flavonoids > Flavonoids > Flavans
Glycosides > O-glycosides > Flavonoid glycosides > Flavans

[Cross-references]
CAS: 89289-91-8
PubChem: 11826
ChEBI: 4536
LIPIDMAPS: LMPK12020267
KNApSAcK: C00008768
J-GLOBAL: J146.600C
